eye photoreceptor cell development enabled by her9 (D. rerio)
GO-CAM causal activity model. Organism: Danio rerio.

Activities:
1. activity of hes4 [PMID 32647335]
   is causally upstream of or within eye photoreceptor cell development [PMID 32647335]

2. activity of hes4 [PMID 32647335]
   is causally upstream of or within photoreceptor cell maintenance [PMID 32647335]
Other statements:
- eye photoreceptor cell development
- hes4
- molecular_function

Gene products: hes4